MNXR110834: reaction in the MetaNetX namespace

Reaction: 2 UDP (MNXM1102130) + G06302 (MNXM13323) = G02047 (MNXM13393) + 2 UDP-N-acetyl-D-glucosamine (MNXM736712)
Not balanced or not checked.
Compounds:
- UDP (MNXM1102130; keggG:G10619)
- G06302 (MNXM13323; keggG:G06302)
- G02047 (MNXM13393; keggG:G02047)
- UDP-N-acetyl-D-glucosamine (MNXM736712; keggG:G10610)
EC numbers: 2.4.1.-

The same reaction in each source database:
- KEGG R07131: G02047 + 2 UDP-N-acetyl-D-glucosamine <=> G06302 + 2 UDP
